A drug

[Properties]
- Type: Monoclonal antibody combination
- Component: Pertuzumab, Trastuzumab, Hyaluronidase (human recombinant)

[Efficacy]
- Antineoplastic

[Diseases]
- Breast cancer

The drug described above: Pertuzumab, trastuzumab and hyaluronidase
KEGG drug D11934
Also called: Pertuzumab (genetical recombination), trastuzumab (genetical recombination) and vorhyaluronidase alfa (genetical recombination); Pertuzumab, trastuzumab and hyaluronidase-zzxf; Phesgo (TN)

[Classification]
- Anatomical Therapeutic Chemical (ATC) classification > L ANTINEOPLASTIC AND IMMUNOMODULATING AGENTS > L01 ANTINEOPLASTIC AGENTS > L01F MONOCLONAL ANTIBODIES AND ANTIBODY DRUG CONJUGATES > L01FY Combinations of monoclonal antibodies and antibody drug conjugates > L01FY01 Pertuzumab and trastuzumab
- USP drug classification > Antineoplastics > Monoclonal Antibody/Antibody-Drug Conjugate > Anti-HER2 Antibodies > Hyaluronidase/ Pertuzumab/ Trastuzumab
- Therapeutic category of drugs in Japan > 4  Agents affecting cellular function > 42  Antineoplastics > 429  Miscellaneous > 4291  Other Antitumors
- New drug approvals in Europe [br08329.html] > European public assessment reports (EPAR) authorised medicine
- New drug approvals in Japan [br08318.html] > Drugs with new active ingredients

[Comment]
- Therapeutic category: 4291
- ATC code: L01FY01
- Product: D11934<JP/US>

[Cross-references]
- PubChem: 497620347
